Reaction: C80 Medium chain length aliphatic Polyhydroxyalkanoate (MNXM1092054) [side 1] = C80 Medium chain length aliphatic Polyhydroxyalkanoate (MNXM1092054) [side 2]
Mass and charge balanced. Transport between compartments.
Compounds:
- C80 Medium chain length aliphatic Polyhydroxyalkanoate (MNXM1092054; biggM:C80aPHA)

The same reaction in each source database:
- BiGG: C80 Medium chain length aliphatic Polyhydroxyalkanoate [model boundary] = C80 Medium chain length aliphatic Polyhydroxyalkanoate [cytosol]

Names: C80aPHA demand

Source identifiers: BiGG DM_C80aPHA_c
MetaNetX MNXR155884
